# Sox2 (SRY (sex determining region Y)-box 2)

Organism: Mus musculus
Source: PhosphoSitePlus regulatory sites

Modified sites with a known effect (6):
- S39 phosphorylation: TGGNQKNsPDRVKRP | process: cell differentiation, inhibited | note: neuronal differentiation, neurogenic commitment during embryogenesis but only  if  S39 is dephosphorylated | PMID 28584195
- K75 acetylation: MHNSEISkRLGAEWK | domain HMG_box | function: protein degradation; molecular association, regulation; ubiquitination; intracellular localization | process: transcription, altered | protein binding: Exportin-1 (induced) | note: promotes nuclear export | PMID 19591226
- T118 phosphorylation: KYRPRRKtKTLMKKD | domain SOXp | function: activity, induced; protein stabilization | process: transcription, induced | note: plays a crucial role in somatic cell reprogramming | PMID 20945330
- K123 ubiquitylation: RKTKTLMkKDKYTLP | domain SOXp | function: protein degradation | process: cell differentiation, inhibited; transcription, inhibited | PMID 26292759
- K247 sumoylation: GSMGSVVkSEASSSP | function: sumoylation; molecular association, regulation | process: transcription, inhibited | other binding: DNA (disrupted) | PMID 17097055; 19900357
- S253 phosphorylation: VKSEASSsPPVVTSS | function: protein stabilization; molecular association, regulation; intracellular localization | process: carcinogenesis, induced; transcription, induced | other binding: DNA (induced) | PMID 35944584

Protein type: Cell development/differentiation; DNA-binding; Transcription factor
UniProt: P48432
